4-aminobenzamidine
Homo sapiens, Comparative Toxicogenomics Database, MeSH C006500

Interactions in context:
- 4-aminobenzamidine binds to and results in decreased activity of KLK1 protein (PMID 11151026)
